HSD3B1, hydroxy-delta-5-steroid dehydrogenase, 3 beta- and steroid delta-isomerase 1 (Homo sapiens)
============================================================

Lipid-related gene in the LIPID MAPS Proteome Database (LMP001862). Gene ID 3283. UniProt P14060.

Synonyms: 3BETAHSD; HSD3B; HSDB3; HSDB3A; I; SDR11E1
Alternate names: 3 beta-hydroxysteroid dehydrogenase/Delta 5-->4-isomerase type 1; 3-beta-HSD I; progesterone reductase; steroid Delta-isomerase; trophoblast antigen FDO161G; delta-5-3-ketosteroid isomerase; 3-beta-hydroxy-5-ene steroid dehydrogenase; 3-beta-hydroxy-Delta(5)-steroid dehydrogenase; short chain dehydrogenase/reductase family 11E, member 1; 3 beta-hydroxysteroid dehydrogenase/Delta 5-->4-isomerase type I; hydroxy-delta-5-steroid dehydrogenase, 3 beta-and steroid delta-isomerase 1
Map Location: 1p13.1
EC Number: 1.1.1.145
Catalytic Activity: A 3-beta-hydroxy-Delta(5)-steroid + NAD(+) = a 3-oxo-Delta(5)-steroid + NADH.
Catalytic Activity: A 3-oxo-Delta(5)-steroid = a 3-oxo-Delta(4)- steroid.
Function: 3-beta-HSD is a bifunctional enzyme, that catalyzes the oxidative conversion of Delta(5)-ene-3-beta-hydroxy steroid, and the oxidative conversion of ketosteroids. The 3-beta-HSD enzymatic system plays a crucial role in the biosynthesis of all classes of hormonal steroids. Efficiently catalyzes the transformation of pregnenolone to progesterone, 17-alpha-hydroxypregnenolone to 17- alpha-hydroxyprogesterone, DHEA to 4-androstenedione, dihydrotestosterone to 5-alpha-androstane-3 beta,17 beta-diol, dehydroepiandrosterone to androstenedione and 5-alpha-androstan-3 beta,17 beta-diol to 5-alpha-dihydrotestosterone.
Pathway: Lipid metabolism; steroid biosynthesis.
Similarity: Belongs to the 3-beta-HSD family.
Subcellular Location: Endoplasmic reticulum membrane; Single-pass membrane protein. Mitochondrion membrane; Single-pass membrane protein.
Tissue Specificity: Placenta and skin. Predominantly expressed in mammary gland tissue.
KEGG pathways: Ovarian steroidogenesis; Steroid hormone biosynthesis
GO function: 3-beta-hydroxy-delta5-steroid dehydrogenase activity (ISS); steroid delta-isomerase activity (ISS)
GO process: androgen biosynthetic process (TAS); estrogen biosynthetic process (TAS); glucocorticoid biosynthetic process (TAS); mineralocorticoid biosynthetic process (TAS); small molecule metabolic process (TAS); steroid biosynthetic process (ISS); steroid metabolic process (TAS)
GO component: endoplasmic reticulum membrane (TAS); integral component of membrane (IEA); mitochondrial inner membrane (IDA); mitochondrial intermembrane space (IDA); smooth endoplasmic reticulum membrane (ISS)
Domains: 3-beta hydroxysteroid dehydrogenase/isomerase; NAD(P)-binding domain